IDH3A (Homo sapiens): relations recorded in Recon X
These relations were computed from reaction records, so a cited paper may support only one of the underlying steps.

IDH3A catalyses a step that follows the step catalysed by ABCD1 [PMID 10601238, 14555658, 14598172]; ACO2 [PMID 1052766, 1946331, 4336621, 10419470, 10601238, 14555658 and 8 more]; ALDH1B1 [PMID 9866202, 10521434, 10601238, 14555658, 16489927]; ALDH2 [PMID 9866202, 10521434, 10601238, 14555658, 16489927]; ALDH3A2 [PMID 9866202, 10521434, 10601238, 14555658, 16489927]; ALDH7A1 [PMID 9866202, 10521434, 10601238, 14555658, 16489927]; ALDH9A1 [PMID 9866202, 10521434, 10601238, 14555658, 16489927]; QDPR [PMID 10601238, 14555658, 15263083, 16511074]; XDH [PMID 9866202, 10521434, 10601238, 14555658, 16489927, 18484410].
IDH3A catalyses a step that precedes the step catalysed by ABAT [PMID 4336621, 7721088, 7851425, 10407778, 10601238, 14555658 and 6 more]; ABCD1 [PMID 10601238, 14555658, 14598172]; ACO1 [PMID 8087205, 10601238, 14555658]; ACO2 [PMID 8087205, 10601238, 14555658]; ALDH4A1 [PMID 454616, 2088925, 10601238, 14555658, 15663181]; BCAT2 [PMID 4336621, 6933702, 9165094, 10601238, 11264579, 12269802 and 6 more]; DLD [PMID 1542694, 4336621, 10601238, 11477096, 14555658, 16737955 and 8 more]; DLST [PMID 1542694, 4336621, 10601238, 11477096, 14555658, 16737955 and 8 more]; FASN [PMID 4424886, 4441366, 5099217, 8329439, 10585886, 10601238 and 4 more]; GLUD2 [PMID 429360, 3368458, 4336621, 8207021, 10601238, 11903050 and 8 more]; GOT2 [PMID 754189, 1973834, 3346220, 4336621, 6930651, 7460273 and 12 more]; IDH1 [PMID 9866202, 10601238, 14555658, 16489927]; IDH2 [PMID 9866202, 10601238, 14555658, 16489927]; OAT [PMID 9514741, 10601238, 14555658]; OGDH [PMID 1542694, 4336621, 10601238, 11477096, 14555658, 16737955 and 8 more]; PDHX [PMID 1542694, 10601238, 14555658]; SLC25A11 [PMID 4336621, 4687397, 8597574, 10601238, 14555658, 14598172 and 8 more]; SLC25A21 [PMID 4336621, 10601238, 11083877, 14555658, 16737955, 17432878 and 3 more]; TAT [PMID 1973834, 10601238, 14555658].
IDH3A controls consumption of isocitrate(3-) [PMID 10601238, 14555658].
IDH3A controls production of 2-oxoglutarate(2-) [PMID 4336621, 10601238, 14555658, 16737955, 17432878, 18806796 and 2 more].
IDH3A is in a complex with IDH3B [PMID 14555658, 14681455, 28098230, 28139779]; IDH3G [PMID 14555658, 14681455, 28098230, 28139779].